Curated chemical-gene interactions, Comparative Toxicogenomics Database
Organism: Sus scrofa

The compound results in increased expression of mRNA:
- NEIL1, NEIL3, OGG1 (PMID 30923867)

The compound results in decreased phosphorylation of protein:
- JAK2 (PMID 30923867)

Interactions in context:
- the compound inhibits the reaction [ochratoxin A results in increased expression of DNMT1 mRNA] (PMID 29080797, 30923867)
- the compound inhibits the reaction [ochratoxin A results in increased expression of DNMT1 protein] (PMID 29080797, 30923867)
- the compound inhibits the reaction [ochratoxin A results in increased expression of H2AX protein] (PMID 30923867)
- the compound inhibits the reaction [ochratoxin A results in increased phosphorylation of JAK2 protein] (PMID 30923867)
- the compound inhibits the reaction [ochratoxin A results in decreased expression of NEIL1 mRNA] (PMID 30923867)
- the compound inhibits the reaction [ochratoxin A results in decreased expression of NEIL3 mRNA] (PMID 30923867)
- the compound inhibits the reaction [ochratoxin A results in decreased expression of OGG1 mRNA] (PMID 30923867)
- the compound promotes the reaction [ochratoxin A results in increased expression of SOCS3 mRNA] (PMID 30923867)
- the compound promotes the reaction [ochratoxin A results in increased expression of SOCS3 protein] (PMID 30923867)
- the compound inhibits the reaction [ochratoxin A results in increased phosphorylation of STAT3 protein] (PMID 30923867)

Effects on cell and tissue processes:
- the compound inhibits the reaction [ochratoxin A results in increased apoptotic process], in Kidney, Cell Line (PMID 29080797)
- the compound inhibits the reaction [ochratoxin A results in increased apoptotic process], in Kidney, Epithelial Cells, Cell Line (PMID 30923867)
- the compound inhibits the reaction [ochratoxin A results in increased apoptotic process], in Pulmonary Alveoli, Macrophages, Cell Line, Transformed (PMID 30923867)
- the compound inhibits the reaction [ochratoxin A results in decreased cell growth], in Kidney, Epithelial Cells, Cell Line (PMID 30923867)
- the compound inhibits the reaction [ochratoxin A results in decreased cell growth], in Pulmonary Alveoli, Macrophages, Cell Line, Transformed (PMID 30923867)
- the compound inhibits the reaction [ochratoxin A results in decreased cell population proliferation], in Kidney, Cell Line (PMID 29080797)
- the compound inhibits the reaction [ochratoxin A results in decreased glutathione biosynthetic process], in Kidney, Cell Line (PMID 29080797)
- the compound inhibits the reaction [ochratoxin A results in increased lactate dehydrogenase activity], in Kidney, Cell Line (PMID 29080797)
- the compound inhibits the reaction [ochratoxin A results in increased reactive oxygen species biosynthetic process], in Kidney, Cell Line (PMID 29080797)

Compound: Decitabine (MeSH D000077209)
